4-Methylumbelliferyl glucuronide (cpd08401) in ModelSEED biochemistry

formula C16H15O9, charge -1, mass 351.0; SMILES Cc1cc(=O)oc2cc(O[C@@H]3O[C@H](C(=O)[O-])[C@@H](O)[C@H](O)[C@H]3O)ccc12; InChIKey ARQXEQLMMNGFDU-JHZZJYKESA-M

Synonyms: 4-Methylumbelliferone glucuronide; 4-methyl-2-oxo-2H-chromen-7-yl beta-D-glucopyranosiduronate; 4-methylumbelliferone beta-D-glucopyranosiduronate; 4-methylumbelliferone beta-D-glucuronate

KEGG C11584; ChEBI 144582

Formed in:
- H2O [inside] + ATP [inside] + 4-Methylumbelliferyl glucuronide [inside] => ADP [inside] + Phosphate [inside] + H+ [inside] + 4-Methylumbelliferyl glucuronide [outside] (rxn55040)